Pyridoxal 5'-phosphate salvage in Neisseria meningitidis serogroup C (strain 053442)

Class: Cofactor metabolism

Sub-pathway: pyridoxal 5'-phosphate from pyridoxamine 5'-phosphate
Step 1 of 1: Pyridoxine/pyridoxamine 5'-phosphate oxidase, gene pdxH (NMCC_1271), UniProt A9M007, EC 1.4.3.5
  pyridoxamine 5'-phosphate + O2 + H2O = pyridoxal 5'-phosphate + H2O2 + NH4(+) [RHEA:15817]
  pyridoxine 5'-phosphate + O2 = pyridoxal 5'-phosphate + H2O2 [RHEA:15149]
  Cofactors: FMN
  Function: Catalyzes the oxidation of either pyridoxine 5'-phosphate (PNP) or pyridoxamine 5'-phosphate (PMP) into pyridoxal 5'-phosphate (PLP).
  Evidence for the pathway: by sequence model

Sub-pathway: pyridoxal 5'-phosphate from pyridoxine 5'-phosphate
Step 1 of 1: Pyridoxine/pyridoxamine 5'-phosphate oxidase, gene pdxH (NMCC_1271), UniProt A9M007, EC 1.4.3.5
  pyridoxamine 5'-phosphate + O2 + H2O = pyridoxal 5'-phosphate + H2O2 + NH4(+) [RHEA:15817]
  pyridoxine 5'-phosphate + O2 = pyridoxal 5'-phosphate + H2O2 [RHEA:15149]
  Cofactors: FMN
  Function: Catalyzes the oxidation of either pyridoxine 5'-phosphate (PNP) or pyridoxamine 5'-phosphate (PMP) into pyridoxal 5'-phosphate (PLP).
  Evidence for the pathway: by sequence model
